Protoporphyrin-IX biosynthesis in Pseudomonas putida (strain ATCC 700007 / DSM 6899 / JCM 31910 / BCRC 17059 / LMG 24140 / F1)

Class: Porphyrin-containing compound metabolism

Sub-pathway: 5-aminolevulinate from L-glutamyl-tRNA(Glu)
Step 1 of 2: Glutamyl-tRNA reductase, gene hemA (Pput_0760), UniProt A5VYG4, EC 1.2.1.70
  (S)-4-amino-5-oxopentanoate + tRNA(Glu) + NADP(+) = L-glutamyl-tRNA(Glu) + NADPH + H(+) [RHEA:12344]
  Function: Catalyzes the NADPH-dependent reduction of glutamyl-tRNA(Glu) to glutamate 1-semialdehyde (GSA).
  Evidence for the pathway: by sequence model
Step 2 of 2: Glutamate-1-semialdehyde 2,1-aminomutase, gene hemL (Pput_4660), UniProt A5W9H0, EC 5.4.3.8
  (S)-4-amino-5-oxopentanoate = 5-aminolevulinate [RHEA:14265]
  Cofactors: pyridoxal 5'-phosphate
  Location: Cytoplasm
  Evidence for the pathway: by sequence model

Sub-pathway: coproporphyrinogen-III from 5-aminolevulinate
Step 2 of 4: Porphobilinogen deaminase, gene hemC (Pput_0208), UniProt A5VWX3, EC 2.5.1.61
  4 porphobilinogen + H2O = hydroxymethylbilane + 4 NH4(+) [RHEA:13185]
  Cofactors: dipyrromethane
  Function: Tetrapolymerization of the monopyrrole PBG into the hydroxymethylbilane pre-uroporphyrinogen in several discrete steps.
  Evidence for the pathway: by sequence model
Step 4 of 4: Uroporphyrinogen decarboxylase, gene hemE (Pput_4947), UniProt A5WAA7, EC 4.1.1.37
  uroporphyrinogen III + 4 H(+) = coproporphyrinogen III + 4 CO2 [RHEA:19865]
  Location: Cytoplasm
  Function: Catalyzes the decarboxylation of four acetate groups of uroporphyrinogen-III to yield coproporphyrinogen-III.
  Evidence for the pathway: by sequence model

Sub-pathway: protoporphyrinogen-IX from coproporphyrinogen-III (O2 route)
Step 1 of 1: Oxygen-dependent coproporphyrinogen-III oxidase, gene hemF (Pput_0089), UniProt A5VWK4, EC 1.3.3.3
  coproporphyrinogen III + O2 + 2 H(+) = protoporphyrinogen IX + 2 CO2 + 2 H2O [RHEA:18257]
  Cofactors: a divalent metal cation
  Location: Cytoplasm
  Evidence for the pathway: by sequence model
